# SCAP
Type: protein
Organism: Homo sapiens
Identifier: Q12770
Protein name: Sterol regulatory element-binding protein cleavage-activating protein

Targets:
- SCAP up-regulates the activity of SREBF1 by binding. PMID 12242332
- SCAP up-regulates the activity of SREBF1 by relocalization. PMID 12202038
- SCAP up-regulates the activity of SREBF2 by relocalization. PMID 12202038